# Pmch
Organism: Mus musculus
Protein name: Pro-MCH

Receptors in cell-cell communication lists:
Mchr1 (Melanin-concentrating hormone receptor 1): listed by Baccin 2020, Cain 2020, CellChatDB v2, CellTalkDB, ConnectomeDB2025, LIANA mouse consensus, NicheNet v1, OmniPath ligrecextra, Skelly 2018, Yuzwa 2016; PMCH signalling; secreted signaling; KEGG: mmu04080; inferred from the human pair; stimulation; secreted ligand; curators' verdict: not expressed; PMID 20582487, 10421367, 10421368, 11375253, 11478907, 11839762
Adra2a (Alpha-2A adrenergic receptor): listed by LIANA mouse consensus, NicheNet v1, OmniPath ligrecextra; predicted; PMID 32196115
Mtnr1a (Melatonin receptor type 1A): listed by LIANA mouse consensus, NicheNet v1, OmniPath ligrecextra; predicted; PMID 32196115
Grm7 (Metabotropic glutamate receptor 7): listed by LIANA mouse consensus, NicheNet v1; predicted
Mertk (Tyrosine-protein kinase Mer): listed by CellChatDB v2, LIANA mouse consensus; PMCH signalling; secreted signaling; PMID 30501104
Ackr3 (Atypical chemokine receptor 3): listed by NicheNet v1; predicted
Adora1 (Adenosine receptor A1): listed by NicheNet v1; predicted
Adora3 (Adenosine receptor A3): listed by NicheNet v1; predicted
Adra1a (Alpha-1A adrenergic receptor): listed by NicheNet v1; predicted
Adra1b (Alpha-1B adrenergic receptor): listed by NicheNet v1; predicted
Adra1d (Alpha-1D adrenergic receptor): listed by NicheNet v1; predicted
Adra2b (Alpha-2B adrenergic receptor): listed by NicheNet v1; predicted
Adra2c (Alpha-2C adrenergic receptor): listed by NicheNet v1; predicted
Agtr1a (Type-1 angiotensin II receptor A): listed by NicheNet v1; predicted
Agtr2 (Type-2 angiotensin II receptor): listed by NicheNet v1; predicted
Aplnr (Apelin receptor): listed by NicheNet v1; predicted
Avpr1a (Vasopressin V1a receptor): listed by NicheNet v1; predicted
Avpr1b (Vasopressin V1b receptor): listed by NicheNet v1; predicted
Bdkrb1 (B1 bradykinin receptor): listed by NicheNet v1; predicted
Bdkrb2 (B2 bradykinin receptor): listed by NicheNet v1; predicted
C3ar1 (C3a anaphylatoxin chemotactic receptor): listed by NicheNet v1; predicted
C5ar1 (C5a anaphylatoxin chemotactic receptor 1): listed by NicheNet v1; predicted
Casr (Extracellular calcium-sensing receptor): listed by NicheNet v1; predicted
Cckar (Cholecystokinin receptor type A): listed by NicheNet v1; predicted
Cckbr (Gastrin/cholecystokinin type B receptor): listed by NicheNet v1; predicted
Ccr1 (C-C chemokine receptor type 1): listed by NicheNet v1; predicted
Ccr10 (C-C chemokine receptor type 10): listed by NicheNet v1; predicted
Ccr2 (C-C chemokine receptor type 2): listed by NicheNet v1; predicted
Ccr3 (Probable C-C chemokine receptor type 3): listed by NicheNet v1; predicted
Ccr4 (C-C chemokine receptor type 4): listed by NicheNet v1; predicted
Ccr5 (C-C chemokine receptor type 5): listed by NicheNet v1; predicted
Ccr6 (C-C chemokine receptor type 6): listed by NicheNet v1; predicted
Ccr7 (C-C chemokine receptor type 7): listed by NicheNet v1; predicted
Ccr8 (C-C chemokine receptor type 8): listed by NicheNet v1; predicted
Ccr9 (C-C chemokine receptor type 9): listed by NicheNet v1; predicted
Chrm1 (Muscarinic acetylcholine receptor M1): listed by NicheNet v1; predicted
Chrm2 (Muscarinic acetylcholine receptor M2): listed by NicheNet v1; predicted
Chrm3 (Muscarinic acetylcholine receptor M3): listed by NicheNet v1; predicted
Chrm4 (Muscarinic acetylcholine receptor M4): listed by NicheNet v1; predicted
Chrm5 (Muscarinic acetylcholine receptor M5): listed by NicheNet v1; predicted
Cnr1 (Cannabinoid receptor 1): listed by NicheNet v1; predicted
Cnr2 (Cannabinoid receptor 2): listed by NicheNet v1; predicted
Cxcr1 (C-X-C chemokine receptor type 1): listed by NicheNet v1; predicted
Cxcr2 (C-X-C chemokine receptor type 2): listed by NicheNet v1; predicted
Cxcr3 (C-X-C chemokine receptor type 3): listed by NicheNet v1; predicted
Cxcr4 (C-X-C chemokine receptor type 4): listed by NicheNet v1; predicted
Cxcr5 (C-X-C chemokine receptor type 5): listed by NicheNet v1; predicted
Cxcr6 (C-X-C chemokine receptor type 6): listed by NicheNet v1; predicted
Cysltr1 (Cysteinyl leukotriene receptor 1): listed by NicheNet v1; predicted
Cysltr2 (Cysteinyl leukotriene receptor 2): listed by NicheNet v1; predicted
Drd2 (Dopamine receptor D2): listed by NicheNet v1; predicted
Drd3 (Dopamine receptor D3): listed by NicheNet v1; predicted
Drd4 (Dopamine receptor D4): listed by NicheNet v1; predicted
Ednra (Endothelin-1 receptor): listed by NicheNet v1; predicted
Ednrb (Endothelin receptor type B): listed by NicheNet v1; predicted
F2r (Proteinase-activated receptor 1): listed by NicheNet v1; predicted
F2rl1 (Proteinase-activated receptor 2): listed by NicheNet v1; predicted
F2rl2 (Proteinase-activated receptor 3): listed by NicheNet v1; predicted
F2rl3 (Proteinase-activated receptor 4): listed by NicheNet v1; predicted
Ffar1 (Free fatty acid receptor 1): listed by NicheNet v1; predicted
Ffar2 (Free fatty acid receptor 2): listed by NicheNet v1; predicted
Ffar3 (Free fatty acid receptor 3): listed by NicheNet v1; predicted
Fpr1 (N-formyl peptide receptor 1): listed by NicheNet v1; predicted
Fpr2 (Formyl peptide receptor 2): listed by NicheNet v1; predicted
G5E8D5: listed by OmniPath ligrecextra; PMID 32196115
Gabbr1 (Gamma-aminobutyric acid type B receptor subunit 1): listed by NicheNet v1; predicted
Gabbr2 (Gamma-aminobutyric acid type B receptor subunit 2): listed by NicheNet v1; predicted
Galr1 (Galanin receptor type 1): listed by NicheNet v1; predicted
Galr2 (Galanin receptor type 2): listed by NicheNet v1; predicted
Galr3 (Galanin receptor type 3): listed by NicheNet v1; predicted
Gcgr (Glucagon receptor): listed by NicheNet v1; predicted
Ghsr (Growth hormone secretagogue receptor type 1): listed by NicheNet v1; predicted
Gnrhr (Gonadotropin-releasing hormone receptor): listed by NicheNet v1; predicted
Gper1 (G protein-coupled estrogen receptor 1): listed by NicheNet v1; predicted
Gpr132 (Probable G protein-coupled receptor 132): listed by NicheNet v1; predicted
Gpr17 (Uracil nucleotide/cysteinyl leukotriene receptor): listed by NicheNet v1; predicted
Gpr18 (N-arachidonyl glycine receptor): listed by NicheNet v1; predicted
Gpr4 (G protein-coupled receptor 4): listed by NicheNet v1; predicted
Gpr55 (G protein-coupled receptor 55): listed by NicheNet v1; predicted
Gpr65 (G protein-coupled receptor 65): listed by NicheNet v1; predicted
Gpr68 (G protein-coupled receptor 68): listed by NicheNet v1; predicted
Gprc6a (G protein-coupled receptor family C group 6 member A): listed by NicheNet v1; predicted
Grm1 (Metabotropic glutamate receptor 1): listed by NicheNet v1; predicted
Grm2 (Metabotropic glutamate receptor 2): listed by NicheNet v1; predicted
Grm3 (Metabotropic glutamate receptor 3): listed by NicheNet v1; predicted
Grm4 (Metabotropic glutamate receptor 4): listed by NicheNet v1; predicted
Grm5 (Metabotropic glutamate receptor 5): listed by NicheNet v1; predicted
Grm6 (Metabotropic glutamate receptor 6): listed by NicheNet v1; predicted
Grm8 (Metabotropic glutamate receptor 8): listed by NicheNet v1; predicted
Grpr (Gastrin-releasing peptide receptor): listed by NicheNet v1; predicted
Hcar1 (Hydroxycarboxylic acid receptor 1): listed by NicheNet v1; predicted
Hcar2 (Hydroxycarboxylic acid receptor 2): listed by NicheNet v1; predicted
Hcrtr1 (Orexin/Hypocretin receptor type 1): listed by NicheNet v1; predicted
Hcrtr2 (Orexin receptor type 2): listed by NicheNet v1; predicted
Hrh1 (Histamine H1 receptor): listed by NicheNet v1; predicted
Hrh3 (Histamine H3 receptor): listed by NicheNet v1; predicted
Hrh4 (Histamine H4 receptor): listed by NicheNet v1; predicted
Htr1a (5-hydroxytryptamine receptor 1A): listed by NicheNet v1; predicted
Htr1b (5-hydroxytryptamine receptor 1B): listed by NicheNet v1; predicted
Htr1d (5-hydroxytryptamine receptor 1D): listed by NicheNet v1; predicted
Htr1f (5-hydroxytryptamine receptor 1F): listed by NicheNet v1; predicted
Htr2a (5-hydroxytryptamine receptor 2A): listed by NicheNet v1; predicted
Htr2b (5-hydroxytryptamine receptor 2B): listed by NicheNet v1; predicted
Htr2c (5-hydroxytryptamine receptor 2C): listed by NicheNet v1; predicted
Htr5a (5-hydroxytryptamine receptor 5A): listed by NicheNet v1; predicted
Kiss1r (KiSS-1 receptor): listed by NicheNet v1; predicted
Lpar1 (Lysophosphatidic acid receptor 1): listed by NicheNet v1; predicted
Lpar2 (Lysophosphatidic acid receptor 2): listed by NicheNet v1; predicted
Lpar3 (Lysophosphatidic acid receptor 3): listed by NicheNet v1; predicted
Lpar4 (Lysophosphatidic acid receptor 4): listed by NicheNet v1; predicted
Lpar5 (Lysophosphatidic acid receptor 5): listed by NicheNet v1; predicted
Lpar6 (Lysophosphatidic acid receptor 6): listed by NicheNet v1; predicted
Ltb4r1: listed by NicheNet v1; predicted
Ltb4r2 (Leukotriene B4 receptor 2): listed by NicheNet v1; predicted
MCHR2: listed by Yuzwa 2016
Mtnr1b (Melatonin receptor type 1B): listed by NicheNet v1; predicted
Nmbr (Neuromedin-B receptor): listed by NicheNet v1; predicted
Nmur1 (Neuromedin-U receptor 1): listed by NicheNet v1; predicted
Nmur2 (Neuromedin-U receptor 2): listed by NicheNet v1; predicted
Npbwr1 (Neuropeptides B/W receptor type 1): listed by NicheNet v1; predicted
Npffr1: listed by NicheNet v1; predicted
Npffr2 (Neuropeptide FF receptor 2): listed by NicheNet v1; predicted
Npsr1 (Neuropeptide S receptor): listed by NicheNet v1; predicted
Npy1r (Neuropeptide Y receptor type 1): listed by NicheNet v1; predicted
Npy2r (Neuropeptide Y receptor type 2): listed by NicheNet v1; predicted
Npy4r (Neuropeptide Y receptor type 4): listed by NicheNet v1; predicted
Npy5r (Neuropeptide Y receptor type 5): listed by NicheNet v1; predicted
Ntsr1 (Neurotensin receptor type 1): listed by NicheNet v1; predicted
Ntsr2 (Neurotensin receptor type 2): listed by NicheNet v1; predicted
Opn4 (Melanopsin): listed by NicheNet v1; predicted
Oprd1 (Delta-type opioid receptor): listed by NicheNet v1; predicted
Oprk1 (Kappa-type opioid receptor): listed by NicheNet v1; predicted
Oprl1 (Nociceptin receptor): listed by NicheNet v1; predicted
Oprm1 (Mu-type opioid receptor): listed by NicheNet v1; predicted
Oxgr1 (2-oxoglutarate receptor 1): listed by NicheNet v1; predicted
Oxtr (Oxytocin receptor): listed by NicheNet v1; predicted
P2ry1 (P2Y purinoceptor 1): listed by NicheNet v1; predicted
P2ry10 (Putative P2Y purinoceptor 10): listed by NicheNet v1; predicted
P2ry12 (P2Y purinoceptor 12): listed by NicheNet v1; predicted
P2ry13 (P2Y purinoceptor 13): listed by NicheNet v1; predicted
P2ry14 (P2Y purinoceptor 14): listed by NicheNet v1; predicted
P2ry2 (P2Y purinoceptor 2): listed by NicheNet v1; predicted
P2ry4 (P2Y purinoceptor 4): listed by NicheNet v1; predicted
P2ry6 (P2Y purinoceptor 6): listed by NicheNet v1; predicted
Prokr1 (Prokineticin receptor 1): listed by NicheNet v1; predicted
Prokr2 (Prokineticin receptor 2): listed by NicheNet v1; predicted
Ptafr (Platelet-activating factor receptor): listed by NicheNet v1; predicted
Ptgdr2 (Prostaglandin D2 receptor 2): listed by NicheNet v1; predicted
Ptger1 (Prostaglandin E2 receptor EP1 subtype): listed by NicheNet v1; predicted
Ptger3 (Prostaglandin E2 receptor EP3 subtype): listed by NicheNet v1; predicted
Ptgfr (Prostaglandin F2-alpha receptor): listed by NicheNet v1; predicted
Qrfpr (Pyroglutamylated RF-amide peptide receptor): listed by NicheNet v1; predicted
Rxfp3 (Relaxin-3 receptor 1): listed by NicheNet v1; predicted
Rxfp4 (Relaxin-3 receptor 2): listed by NicheNet v1; predicted
S1pr1 (Sphingosine 1-phosphate receptor 1): listed by NicheNet v1; predicted
S1pr2 (Sphingosine 1-phosphate receptor 2): listed by NicheNet v1; predicted
S1pr3 (Sphingosine 1-phosphate receptor 3): listed by NicheNet v1; predicted
S1pr4 (Sphingosine 1-phosphate receptor 4): listed by NicheNet v1; predicted
S1pr5 (Sphingosine 1-phosphate receptor 5): listed by NicheNet v1; predicted
Sstr1 (Somatostatin receptor type 1): listed by NicheNet v1; predicted
Sstr2 (Somatostatin receptor type 2): listed by NicheNet v1; predicted
Sstr3 (Somatostatin receptor type 3): listed by NicheNet v1; predicted
Sstr4 (Somatostatin receptor type 4): listed by NicheNet v1; predicted
Sstr5 (Somatostatin receptor type 5): listed by NicheNet v1; predicted
Sucnr1 (Succinate receptor 1): listed by NicheNet v1; predicted
Tacr1 (Substance-P receptor): listed by NicheNet v1; predicted
Tacr2 (Substance-K receptor): listed by NicheNet v1; predicted
Tacr3 (Neuromedin-K receptor): listed by NicheNet v1; predicted
Tas2r108: listed by NicheNet v1; predicted
Tas2r114 (Taste receptor type 2 member 114): listed by NicheNet v1; predicted
Tas2r118: listed by NicheNet v1; predicted
Tas2r119 (Taste receptor type 2 member 119): listed by NicheNet v1; predicted
Tas2r120 (Taste receptor type 2 member 120): listed by NicheNet v1; predicted
Tas2r121: listed by NicheNet v1; predicted
Tas2r126: listed by NicheNet v1; predicted
Tas2r130: listed by NicheNet v1; predicted
Tas2r135 (Taste receptor type 2 member 135): listed by NicheNet v1; predicted
Tas2r136 (Taste receptor type 2 member 136): listed by NicheNet v1; predicted
Tas2r137: listed by NicheNet v1; predicted
Tas2r138: listed by NicheNet v1; predicted
Tas2r139: listed by NicheNet v1; predicted
Tas2r140 (Taste receptor type 2 member 140): listed by NicheNet v1; predicted
Tas2r144: listed by NicheNet v1; predicted
Tbxa2r (Thromboxane A2 receptor): listed by NicheNet v1; predicted
Trhr (Thyrotropin-releasing hormone receptor): listed by NicheNet v1; predicted
Uts2r (Urotensin-2 receptor): listed by NicheNet v1; predicted
Xcr1 (Chemokine XC receptor 1): listed by NicheNet v1; predicted